Thermodynamics of the reactions of valine-tRNA ligase (EC 6.1.1.9), NIST TECRDB

ATP + L-valine + tRNA(Val) = AMP + diphosphate + L-Valyl-tRNA(Val)
  Berg P.; Bergmann F.H.; Ofengand E.J.; Dieckmann M.; J. Biol. Chem.; 236 1726 (1961). Method: radioactivity and spectrophotometry. Buffer: sodium cacodylate (0.1 mol dm-3).
  - K' 0.32, T 310.15 K, pH 7, rating A